Automatic matches of the figure's words to Homo sapiens gene names (unchecked): DLX6-AS1, ULK1, BMI1, MTOR

Caption: The involvement of the DLX6-AS1/miR-16 axis in the autophagy signaling pathway. MiR-16 can be triggered by DLX6-AS1 inhibitors (marked by question marks), and once active, miR-16 activates the autophagy signaling pathway by targeting mTOR or BMI1. As a result, the ULK1 complex becomes active. Which is required to initiate the autophagic cell death process in cancer cells. The black arrow signifies activation, whereas the black hammerhead arrows signify inhibition.
Paper: The lncRNA DLX6-AS1/miR-16-5p axis regulates autophagy and apoptosis in non-small cell lung cancer: A Boolean model of cell death. Shantanu Gupta, et al. Noncoding RNA Res. 2023 Dec;8(4):605-614. PMC10520667, F7
Pathway figure: LncRNA DLX6-AS1/miR-16-5p axis regulates autophagy and apoptosis in non-small cell lung cancer: A Boolean model of cell death
